MNXR185007: reaction in the MetaNetX namespace

Reaction: Roquefortine F + Reduced flavin + O2 = Neoxaline + Flavin + H2O
Not balanced or not checked.
Compounds:
- Roquefortine F (MNXM1100400; keggC:C22171), C23H25N5O3, charge 0, SMILES C=CC(C)(C)C12CC3C(=O)N/C(=C/C4=CNC=N4)C(=O)N3C1N(OC)C1=CC=CC=C12
- Reduced flavin (MNXM728242; seedM:cpd21035), C12H11N4O2*, charge 0, SMILES [*]N1C2=CC(C)=C(C)C=C2NC2C(=O)NC(=O)N=C21
- O2 (MNXM735438; chebi:15379), O2, charge 0, SMILES O=O
- Neoxaline (MNXM1100741; keggC:C22172), C23H25N5O4, charge 0, SMILES C=CC(C)(C)C12CC(O)C(=O)N3/C(=C/C4=CNC=N4)C(=O)NC31N(OC)C1=CC=CC=C12
- Flavin (MNXM729101; seedM:cpd11630), C12H9N4O2*, charge 0, SMILES [*]N1C2=CC(C)=C(C)C=C2N=C2C(=O)NC(=O)N=C21
- H2O (WATER; mnx:WATER), H2O, charge 0, SMILES [H]O[H]

The same reaction in each source database:
- ModelSEED rxn43178: O2 + Reduced flavin + roquefortine F = H2O + H+ + Flavin + neoxaline
